# Itga4 (integrin alpha 4)

Organism: Mus musculus
Source: PhosphoSitePlus regulatory sites

Modified sites with a known effect (1):
- R471 methylation: SAVLLRTrPVVIVEA | process: transcription, inhibited | note: R471 methylation suppresses pro?brotic gene expression | PMID 36191854

Protein type: Cell adhesion; Membrane protein, integral; Motility/polarity/chemotaxis; Receptor, misc.
UniProt: Q00651
